Relations of Homo sapiens RPLP1 in Comparative Toxicogenomics Database, through Pathway Commons
Pathway Commons computed the links between genes from records about chemicals. Many just mean that two genes share a chemical or a treatment in the cited papers.

RPLP1 has its expression controlled by FGF2 [PMID 37664457].
RPLP1 has its state changed by AQP7 [PMID 11972053, 32406909]; AQP9 [PMID 11972053, 19341753, 32406909]; AS3MT [PMID 28537708, 32406909]; CTSL [PMID 23968587, 32406909]; GSTO1 [PMID 16930657, 32406909]; OGA; PNP [PMID 12928150, 19248796, 32406909]; SLCO1B1 [PMID 16479312, 32406909].
RPLP1 is affected by 2,2',4,4'-Tetrabromodiphenyl ether [PMID 31675489]; 2,3,7,8-tetrachlorodibenzodioxine [PMID 21807756, 33387578]; 2,4,6-tribromophenol [PMID 31675489]; 2,4-dibromophenyl 2,4,6-tribromophenyl ether [PMID 31675489]; CD437 [PMID 12958071]; Cuprizon [PMID 34122009]; Delta(9)-tetrahydrocannabinol [PMID 29691375]; Lactic Acid [PMID 30851411]; N-methyl-4-phenylpyridinium [PMID 24806433, 26558463]; aristolochic acid A [PMID 33212167]; arsenite(3-) [PMID 32406909]; benzatropine [PMID 34122009]; bis(2-chloroethyl) sulfide [PMID 19845377]; bisphenol A [PMID 21786754, 30903817, 31675489, 32145629, 33376534, 37567409]; chloropicrin [PMID 26352163]; cisplatin [PMID 27594783]; copper(II) oxide [PMID 25470785]; crocidolite asbestos [PMID 29553831]; decabromodiphenyl ether [PMID 31675489]; enzyme inhibitor [PMID 23301498]; hydralazine [PMID 17183730]; hydrogen peroxide [PMID 21179406]; ivermectin [PMID 32959892]; methylisothiazolinone [PMID 31629900]; sunitinib [PMID 31533062].
RPLP1 is affected by valproic acid [PMID 17183730, 29154799].
RPLP1 is in a complex with G3BP1.